Organism: Homo sapiens
Specific function: DNA-dependent RNA polymerase catalyzes the transcription of DNA into RNA using the four ribonucleoside triphosphates as substrates. Specific peripheric component of RNA polymerase III which synthesizes small RNAs, such as 5S rRNA and tRNAs. Essential for efficient transcription from both the type 2 VAI and type 3 U6 RNA polymerase III promoters. Plays a key role in sensing and limiting infection by intracellular bacteria and DNA viruses. Acts as nuclear and cytosolic DNA sensor involved in innate immune response. Can sense non-self dsDNA that serves as template for transcription into dsRNA. The non-self RNA polymerase III transcripts, such as Epstein-Barr virus-encoded RNAs (EBERs) induce type I interferon and NF- Kappa-B through the RIG-I pathway (By similarity).

## Reactions
reaction R00435 (experimental data)
reaction R00441 (experimental data)
reaction R00442 (experimental data)
reaction R00443 (experimental data)

## Pathways
Cytosolic DNA-sensing pathway (map04623); Epstein-Barr virus infection (map05169); Purine metabolism (map00230); Pyrimidine metabolism (map00240); RNA polymerase (map03020)

## Associated metabolites
Adenosine triphosphate; Pyrophosphate; Guanosine triphosphate; Cytidine triphosphate; Uridine triphosphate

## Gene Ontology
Biological process: transcription elongation from RNA polymerase III promoter; termination of RNA polymerase III transcription; innate immune response; defense response to virus
Cellular component: nucleoplasm
Molecular function: DNA-directed RNA polymerase activity

Protein: DNA-directed RNA polymerase III subunit RPC5 (gene POLR3E, UniProt Q9NVU0, HMDBP11925); also called RNA polymerase III subunit C5, DNA-directed RNA polymerase III 80 kDa polypeptide